# RbsR regulon

Organism: Thermotoga lettingae TMO
Source: RegPrecise 3
Regulator type: Transcription factor
Regulation mode: repressor
Size: 9 genes in 1 operons
Method: comparative genomics reconstruction; positions are relative to the first gene's start codon

Regulated operons:
- rbsR-rbsB-TM0957-rbsA-rbsC-tktA-tktB-drlK-darA. Sites: TCTTGAAAACGTTTTCAAGA at -59 (score 6.5); TTTCAAGAACGTTTTCAAAA at -47 (score 5.8). Genes: rbsR (Tlet_1324): Predicted regulator of ribose utilization, LacI family; rbsB (Tlet_1325): Ribose ABC transport system, periplasmic ribose-binding protein RbsB (TC 3.A.1.2.1); TM0957 (Tlet_1326): hypothetical protein; rbsA (Tlet_1327): Ribose ABC transport system, ATP-binding protein RbsA (TC 3.A.1.2.1); rbsC (Tlet_1328): Ribose ABC transport system, permease protein RbsC (TC 3.A.1.2.1); tktA (Tlet_1329): transketolase, N-terminal subunit; tktB (Tlet_1330): transketolase, C-terminal subunit; drlK (Tlet_1331): Predicted D-ribulose kinase, FGGY family; darA (Tlet_1332): Predicted D-arabinose isomerase.

Biological process: Ribose utilization
Effector: Ribose
Regulator family: LacI
Regulator locus tag: Tlet_1324
Regulog: RbsR - Thermotogales
